Regulon: CmbR regulon
Species: Streptococcus agalactiae 2603V/R
Database: RegPrecise 3
Biological process: Cysteine metabolism
Effector: O-acetyl-L-serine
Regulator family: LysR
Regulator locus tag: SAG1176
Regulog: CmbR - Streptococcaceae
Regulator type: Transcription factor
Regulation mode: repressor (activator)
Size: 8 genes in 4 operons
Method: comparative genomics reconstruction; positions are relative to the first gene's start codon

Regulated operons:
- mmuP-mmuM. Site: GTAATAGTTTTTCTTTATCAT at -97 (score 4.9). Genes: mmuP (SAG1306): Predicted S-methylmethionine permease; mmuM (SAG1305): Homocysteine S-methyltransferase (EC 2.1.1.10).
- tcyA-tcyB-tcyC. Sites: TTGATATAAAATCTTTATCAC at -96 (score 5.5); CTGATAAGGAAATACTATTAT at -75 (score 4.7). Genes: tcyA (SAG0290): Cystine ABC transporter, substrate-binding protein; tcyB (SAG0291): Cystine ABC transporter, permease protein; tcyC (SAG0292): Cystine ABC transporter, ATP-binding protein.
- metC. Site: ATGATAAATTAAAATAATAAA at -152 (score 4.5). Genes: metC (SAG1587): L-cysteine desulfhydrase.
- metE-metH. Site: GCTAAAAATATAAAATATTAA at -109 (score 4.1). Genes: metE (SAG2049): 5-methyltetrahydropteroyltriglutamate--homocysteine methyltransferase (EC 2.1.1.14); metH (SAG2048): 5,10-methylenetetrahydrofolate reductase (EC 1.5.1.20) / Homolog of homocysteine-binding domain.
